A KEGG ortholog group

[Reactions catalysed]
* ATP + Propanoyl-CoA + HCO3- <=> ADP + Orthophosphate + (S)-Methylmalonyl-CoA (R01859)
* ATP + Very-long-chain acyl-CoA + HCO3- <=> ADP + Orthophosphate + Very-long-chain alpha-carboxyacyl-CoA (R13256)

[Pathways]
* Mycolic acid biosynthesis (map00074)
* Valine, leucine and isoleucine degradation (map00280)
* Glyoxylate and dicarboxylate metabolism (map00630)
* Propanoate metabolism (map00640)
* Metabolic pathways (map01100)
* Biosynthesis of secondary metabolites (map01110)
* Microbial metabolism in diverse environments (map01120)
* Carbon metabolism (map01200)

[Modules]
* Propanoyl-CoA metabolism, propanoyl-CoA => succinyl-CoA (M00741)
* Mycolic acid biosynthesis, meromycolic acid + alpha-carboxyacyl-CoA + trehalose => TMM => TDM/mAGP/GMM (M00887)

Name of this ortholog: acyl-CoA carboxylase epsilon subunit
KEGG ortholog K27095
Symbol: accE5, accE

[Genes in model organisms]
* Mycobacterium tuberculosis H37Rv: accE5

[References]
* Oh TJ et al. Identification and characterization of Rv3281 as a novel subunit of a biotin-dependent acyl-CoA Carboxylase in Mycobacterium tuberculosis H37Rv. J Biol Chem 281:3899-908 (2006) doi:10.1074/jbc.M511761200
* Gago G et al. Biochemical and structural characterization of an essential acyl coenzyme A carboxylase from Mycobacterium tuberculosis. J Bacteriol 188:477-86 (2006) doi:10.1128/JB.188.2.477-486.2006
* Bazet Lyonnet B et al. Functional reconstitution of the Mycobacterium tuberculosis long-chain acyl-CoA carboxylase from multiple acyl-CoA subunits. FEBS J 284:1110-1125 (2017) doi:10.1111/febs.14046
* Gande R et al. The two carboxylases of Corynebacterium glutamicum essential for fatty acid and mycolic acid synthesis. J Bacteriol 189:5257-64 (2007) doi:10.1128/JB.00254-07
